# Peptide deformylase (def, b3287, UniProt P0A6K3); also called PDF, Polypeptide deformylase

Organism: Escherichia coli K-12 MG1655
EC: 3.5.1.88
Location: Cytoplasmic
General function: Involved in iron ion binding
Specific function: Removes the formyl group from the N-terminal Met of newly synthesized proteins. Requires at least a dipeptide for an efficient rate of reaction. N-terminal L-methionine is a prerequisite for activity but the enzyme has broad specificity at other positions

## Reactions
Formyl-L-methionyl peptide + Water <=> Formic acid + Methionyl peptide
Water + formyl-L-methionyl peptide => Hydrogen ion + methionyl peptide + Formic acid
Formyl-L-methionyl peptide + Water => Formic acid + methionyl peptide

## Metabolites
Formic acid; Hydrogen ion; Water

## Gene Ontology
Function: binding; catalytic activity; cation binding; hydrolase activity; hydrolase activity, acting on carbon-nitrogen (but not peptide) bonds; hydrolase activity, acting on carbon-nitrogen (but not peptide) bonds, in linear amides; ion binding; iron ion binding; metal ion binding; peptide deformylase activity; transition metal ion binding
Process: biosynthetic process; cellular macromolecule biosynthetic process; macromolecule biosynthetic process; metabolic process; translation

## References
PMID 9846875, PMID 9565550, PMID 9278503, PMID 9374869, PMID 9665852, PMID 9610360, PMID 1624424, PMID 10200158, PMID 16738553, PMID 8112305, PMID 7896716, PMID 8845003, PMID 8432722